Relations of Homo sapiens cholesta-5,7-dien-3beta-ol in HumanCyc, through Pathway Commons
These relations were computed from reaction records, so a cited paper may support only one of the underlying steps.

cholesta-5,7-dien-3beta-ol is used to produce previtamin D3 [PMID 6281884].